Compound: 9-Fluoro-16alpha-methylpregn-4-ene-3,11,20-trione
KEGG compound C15148

Properties:
Formula: C22H29FO3
Exact mass: 360.2101
Mol weight: 360.4623

Cross-references:
PubChem: 17396145
ChEBI: 79666
NIKKAJI: J2.793.129D
